Treml4 (MGI:MGI:1923239)
GO-CAM causal activity model. Organism: Mus musculus.

Annotated activities:
- Treml4 acts causally upstream of or within phagocytosis, engulfment [direct assay: PMID 19155473]
- Treml4 acts causally upstream of or within T cell antigen processing and presentation [mutant phenotype: PMID 22210914]
- Treml4 has protein binding; input Tyrobp [physical interaction: PMID 19155473]